# FadR regulon

Organism: Aggregatibacter aphrophilus NJ8700
Source: RegPrecise 3
Regulator type: Transcription factor
Regulation mode: repressor (activator)
Size: 3 genes in 2 operons
Method: comparative genomics reconstruction; positions are relative to the first gene's start codon

Regulated operons:
- fabA. Site: AACTGATCGGACAAGTT at -119 (score 5). Genes: fabA (NT05HA_0871): 3-hydroxydecanoyl-[acyl-carrier-protein] dehydratase (EC 4.2.1.60).
- fadL-fadL. Site: TACTGGTCCGAACACTT at -64 (score 5.6). Genes: fadL (NT05HA_0160): Long-chain fatty acid transport protein; fadL (NT05HA_0159): Long-chain fatty acid transport protein.

Biological process: Fatty acid degradation
Effector: Palmitoyl-CoA; Oleoyl-CoA
Regulator family: GntR/Others
Regulator locus tag: NT05HA_2364
Regulog: FadR - Pasteurellales
